Glycerophospholipid metabolism in an organism that the file does not name
Subsystem of Published model iMP429_fixed, a genome-scale metabolic model of an organism that the file does not name. It holds 1 reaction and 1 gene.
The model file names no subsystems; reactions are grouped by the subsystem or pathway that their identifiers have in BiGG, VMH, KEGG or MetaCyc, so a group may be only a fragment of its pathway.

1. glycerol 3 phosphate dehydrogenase NAD (G3PD1), EC 1.1.1.8, 1.1.1.94
   Glycerol 3-phosphate + NAD+ <-> Dihydroxyacetone phosphate + H+ + NADH  (cytosol)
   Genes: stu1832